A drug group

Class:
- Cardiovascular agent
- DG01925  Renin-angiotensin system inhibitor
- DG01501  Angiotensin-converting enzyme inhibitor
- DG03231  Antihypertensive
- DG01501  Angiotensin-converting enzyme inhibitor

The drug group described above: Temocapril
KEGG drug group DG00345

Members:
- D08566  Temocapril (INN)
- D01119  Temocapril hydrochloride (JP19/USAN)  <JP>

Comment:
- ATC code: C09AA14
